Morfamquat
KEGG compound C11194
Also called: Morfamquat dichloride

## Properties
- Formula: C26H36N4O4. 2Cl
- Exact mass: 538.2114
- Mol weight: 539.4944

## Classification
- Pesticides > Obsolete pesticides > Herbicides > Others

## Cross-references
- CAS: 4636-83-3
- PubChem: 13375
- ChEBI: 6996
- NIKKAJI: J300.542I
